Relations of Homo sapiens polysulfur in HumanCyc, through Pathway Commons
These relations were computed from reaction records, so a cited paper may support only one of the underlying steps.

polysulfur is used to produce S-sulfanylglutathionate(1-).
polysulfur reacts with arsenous acid; glutathionate(1-); hydrosulfide.